Kinetic measurements of one enzymatic reaction
Escherichia coli: UDP-N-acetylglucosamine 2-epimerase (EC 5.1.3.14), wecB (P27828), wecB (Q8XAR8). Source: Active site mutants of the non-hydrolyzing UDP-N-acetylglucosamine 2-epimerase from Escherichia coli (PMID 15210128).
  - forward direction
Escherichia coli: UDP-N-acetylglucosamine 2-epimerase (EC 5.1.3.14), wecB (Q8XAR8), wecB (P27828). Source: Active site mutants of the non-hydrolyzing UDP-N-acetylglucosamine 2-epimerase from Escherichia coli (PMID 15210128).
  - forward direction; concentration(UDP-N-acetyl-D-glucosamine) 0.008 M, specific enz. activity 1.667e-07 mol s^-1 g^-1
  - forward direction
Rattus norvegicus: UDP-N-acetylglucosamine 2-epimerase (EC 5.1.3.14), Gne (O35826). Source: Sialic acid biosynthesis: stereochemistry and mechanism of the reaction catalyzed by the mammalian UDP-N-acetylglucosamine 2-epimerase (PMID 12603133).
  - forward direction; rate law Michaelis-Menten; recombinant; pH 7.5, 37 °C; concentration(unknown compound) 0.0125 mg/ml, concentration(UDP-N-acetyl-D-glucosamine) 5e-06 to 0.0003 M, Km(UDP-N-acetyl-D-glucosamine) 2.6e-05 ± 4e-06 M, kcat 0.33 ± 0.01 s^-1
  - forward direction; rate law Michaelis-Menten; recombinant; pH 7.5, 37 °C; kcat 0.332 ± 0.01 s^-1, Km(UDP-N-acetyl-D-glucosamine) 2.7e-05 ± 4e-06 M, concentration(unknown compound) 0.0125 mg/ml, concentration(UDP-N-acetyl-D-glucosamine) 5e-06 to 0.0003 M
Rattus norvegicus: UDP-N-acetylglucosamine 2-epimerase (EC 5.1.3.14), Gne (O35826). Source: Uridine diphosphate N-acetyl-D-glucosamine-2-epimerase from rat liver. I. Catalytic and regulatory properties (PMID 4337336).
  - forward direction; tissue liver; rate law Michaelis-Menten; pH 7.5, 37 °C; Km(UDP-N-acetyl-D-glucosamine) 0.00019 M, concentration(unknown compound) 2e-07 M s^-1, concentration(UDP-N-acetyl-D-glucosamine) 0 to 0.006 M, kcat 4.833e-06 mol s^-1 g^-1
  - forward direction; tissue liver; inhibited by CMP-N-acetylneuraminate; rate law Allosteric inhibition; pH 7.5, 37 °C; concentration(CMP-N-acetylneuraminate) 0 to 0.0006 M, concentration(UDP-N-acetyl-D-glucosamine) 0.002 M, Hill coefficient(CMP-N-acetylneuraminate) 4
  - forward direction; tissue liver; rate law Michaelis-Menten; pH 7.5, 37 °C; Km(UDP-N-acetyl-D-glucosamine) 0.0002 to 0.0004 M, concentration(UDP-N-acetyl-D-glucosamine) 0 to 0.006 M, kcat 4.833e-06 mol s^-1 g^-1, concentration(unknown compound) 2e-07 M s^-1
Rattus norvegicus: UDP-N-acetylglucosamine 2-epimerase (EC 5.1.3.14), Gne (O35826). Source: Uridine diphosphate N-acetyl-D-glucosamine-2-epimerase from rat liver. II. Studies on the mechanism of action (PMID 5063602).
  - forward direction; tissue liver; rate law Noncompetitive product inhibition; pH 7.5, 37 °C; concentration(UDP-N-acetyl-D-glucosamine) 0.0002 to 0.002 M, Ki(UDP) 0.0048 M, concentration(UDP) 0 to 0.006 M, Ki(UDP) 0.0009 M, concentration(unknown compound) 3.333e-07 M s^-1

Reaction: H2O + UDP-N-acetyl-D-glucosamine <-> UDP + N-Acetyl-D-mannosamine (SABIO-RK)